Signed pathway graph from Reactome. Organism: Homo sapiens.

- GRK2:calmodulin is a complex of ADRBK1

Genes (1): GRK2

Pathway: Calmodulin induced events